Selenocysteinyl-tRNA(Sec) biosynthesis in Caulobacter vibrioides (strain NA1000 / CB15N) (Caulobacter crescentus)

Class: Aminoacyl-tRNA biosynthesis

Sub-pathway: L-seryl-tRNA(Sec) from L-serine and tRNA(Sec)
Step 1 of 1: Serine--tRNA ligase, gene serS (CCNA_02078), UniProt B8GX53, EC 6.1.1.11
  tRNA(Ser) + L-serine + ATP = L-seryl-tRNA(Ser) + AMP + diphosphate + H(+) [RHEA:12292]
  tRNA(Sec) + L-serine + ATP = L-seryl-tRNA(Sec) + AMP + diphosphate + H(+) [RHEA:42580]
  Location: Cytoplasm
  Evidence for the pathway: by sequence model
